Reaction: 1,2-Diacyl-sn-glycerol(14:0/20:5(5Z,8Z,11Z,14Z,17Z)) (MNXM1091508) + Phosphatidylethanolamine(18:0/18:2(9Z,12Z)) (MNXM1093869) = Triacylglycerol (14:0/20:5(5Z,8Z,11Z,14Z,17Z)/18:2(9Z,12Z)) (MNXM1094166) + 1-octadecanoyl-sn-glycero-3-phosphoethanolamine (MNXM722840)
Not balanced or not checked.
Compounds:
- 1,2-Diacyl-sn-glycerol(14:0/20:5(5Z,8Z,11Z,14Z,17Z)) (MNXM1091508; biggM:12dgr140205n3)
- Phosphatidylethanolamine(18:0/18:2(9Z,12Z)) (MNXM1093869; biggM:pe180182n6)
- Triacylglycerol (14:0/20:5(5Z,8Z,11Z,14Z,17Z)/18:2(9Z,12Z)) (MNXM1094166; biggM:tag140205n3182n6)
- 1-octadecanoyl-sn-glycero-3-phosphoethanolamine (MNXM722840; chebi:75036), C23H48NO7P, charge 0, SMILES CCCCCCCCCCCCCCCCCC(=O)OC[C@@H](O)COP(=O)([O-])OCC[NH3+]

The same reaction in each source database:
- BiGG: 1-Acyl-sn-glycero-3-phosphoethanolamine (n-C18:0) + Triacylglycerol (14:0/20:5(5Z,8Z,11Z,14Z,17Z)/18:2(9Z,12Z)) = 1,2-Diacyl-sn-glycerol(14:0/20:5(5Z,8Z,11Z,14Z,17Z)) + Phosphatidylethanolamine(18:0/18:2(9Z,12Z))

Names: Phospholipid: diacylglycerol acyltransferase (14:0/20:5(5Z,8Z,11Z,14Z,17Z)/18:2(9Z,12Z))

Source identifiers: BiGG PLDAGAT_MYRS_EPA_LNA_PE_12_c
MetaNetX MNXR161686
